Organism: Homo sapiens
Source: Surfaceome, subclasses

Members (5):
1. NECTIN1, NECTIN2, NECTIN3, NECTIN4, PVR

Category: IG;OtherPVR